Organism: Bacillus cereus (strain ZK / E33L)

Sub-pathway: L-glutamate from L-proline
Step 2 of 2: 1-pyrroline-5-carboxylate dehydrogenase, gene rocA (BCE33L0282), UniProt Q63GS0, EC 1.2.1.88
  L-glutamate 5-semialdehyde + NAD(+) + H2O = L-glutamate + NADH + 2 H(+) [RHEA:30235]
  Evidence for the pathway: by sequence model

Pathway: L-proline degradation into L-glutamate (amino-acid degradation) in Bacillus cereus (strain ZK / E33L).
